Pathway figure: A putative model for TmIMD-mediated regulation of AMPs in response to the Gram-negative bacteria E
Paper: Regulation of the expression of nine antimicrobial peptide genes by TmIMD confers resistance against Gram-negative bacteria. Yong Hun Jo, et al. Sci Rep. 2019;9:10138. PMC6626034, F8

Caption: A putative model for TmIMD-mediated regulation of AMPs in response to the Gram-negative bacteria E. coli. (A) In Tenebrio, PGRP-LC senses bacterial and/or fungal pathogens and processes the signal via the cleavage of the cytoplasmic adapter protein IMD. Subsequently, IMD drives the phosphorylation of the NF-κB homolog in the IMD pathway, Relish. Activated Relish translocates to the nucleus and controls the transcriptional activation of specific AMP genes. However, the nexus between the pathogen types that regulate the expression of specific sets of AMP genes remains obscure. (B) We propose that the knockdown of IMD transcripts prevents the activation and subsequent translocation of Relish to the nucleus, thereby downregulating the expression of nine AMP genes in the Tenebrio model system.
